Organism: Babesia bovis T2Bo
Source: Library of Apicomplexan Metabolic Pathways (LAMP)

Enzymes:
- Oxidoreductase; EC Number: 1.14.-.-; Gene id: Missing in annotation
- Sphingosine N-acyltransferase; EC Number: 2.3.1.24; Gene id: BBOV_III005530
- Ceramide glucosyltransferase; EC Number: 2.4.1.80; Gene id: BBOV_III011210
- UTP-glucose-1-phosphate uridylyltransferase; EC Number: 2.7.7.9; Gene id: BBOV_I003580
- Sphingomyelin synthase; EC Number: 2.7.8.27; Gene id: Missing in annotation (Absent)
- Ceramide cholinephosphotransferase; EC Number: 2.7.8.3; Gene id: BBOV_III007170
- Sphingomyelin phosphodiesterase; EC Number: 3.1.4.12; Gene id: BBOV_IV006490
- Long-chain-fatty-acid-CoA-ligase; EC Number: 6.2.1.3; Gene id: BBOV_III002500
- Long-chain-fatty-acid-CoA-ligase; EC Number: 6.2.1.3; Gene id: BBOV_III010400
- Long-chain-fatty-acid-CoA-ligase; EC Number: 6.2.1.3; Gene id: BBOV_IV000960
- Neutral-sphingomyelinase activator; EC Number: none; Gene id: BBOV_IV002430

Pathway name: Sphingomyelin and ceramide metabolism

Sphingolipids are a class of lipids which possesses sphingoid bases such as sphingosine as backbone. Like other membrane phospholipids, sphingolipids are ampipathic possessing hydrophilic heads and hydrophobic tails. Sphingolipids are important in various cell signalling processes as first and second messengers including cell proliferation, differentiation and apoptosis in higher eukaryotes. They are also important constituents of lipid rafts of cell membranes. The simplest sphingolipids is ceramide which has very limited hydrophilicity as it only has 2 hydroxyl groups and no other polar groups are present. In addition to its role in signalling processes, it is also the precursor for the biosynthesis of other complex sphingolipids [1]. Animals possess two different types of these complex sphingolipids, which are sphiongophospholipids and glycosphingolipids respectively. The main sphingophospholipid in mammals is sphingomyelin. Sphingomyelin possesses a phosphocholine group attached to the ceramide backbone. The glycosphingolipids are molecules which have sugar residues attached to the ceramide backbone. The three different types of glycosphingolipids are cerebrosides (1 sugar moiety attached to hydroxyl-group in ceramide), globosides (more than 1 sugar groups attached to ceramide) and gangliosides (at least 1 N-acetylneuraminic acid residue is attached to the sugar chain). In contrast to animals, inositol phosphorylceramide is generated from ceramide in plants, fungi and kinetoplastids such as Trypanosoma and Leishmania [2].
The apicomplexan parasites Plasmodium falciparum and Toxoplasma gondii can de novo synthesise sphingomyelin and glucosylceramide. In addition, they also utilise ceramide derived from host sphingolipids via the action of the enzyme sphingomyelinase (sphingomyelin phosphodiesterase). There are biochemical evidences available for P. falciparum to suggest the importance of both de novo synthesis [3, 4] and salvage [4, 5] mechanisms. The depletion of glucosylceramides and inhibition of intra-erythrocyte parasite growth with ceramide glucosyltransferase (glucosylceramide synthase) inhibitor threo-PPMP in P. falciparum suggests the importance of glucosylceramide synthesis [6].
The analysis of Piroplasma genomes shows that they possess the enzymes for the de novo synthesis of sphingomyelin and glucosylceramide from sphinganine. The sphingolipid desaturase, the oxidoreductase enzyme in the ceramide synthesis is missing in the gene models as in P. falciparum. There are two different enzymes which catalyse the synthesis of sphingomyelin from ceramide are present among apicomplexans. They are sphingomyelin synthase and ceramide cholinephosphotransferase. Of these sphingomyelin synthase is present in Theileria parva and Theileria annulata and ceramide cholinephosphotransferase is present in T. annulata and Babesia bovis. The enzyme sphingomyelinase catalysing salvage of host sphingomyelin into ceramide is also present in these Piroplasma species. These suggest that Piroplasma species can synthesise sphingomyelin in addition to the salvage from host.

Sources and fates of metabolites:
- substrate Sphinganine, from Host
- substrate Fatty acid, from Host
- substrate Glucose-1P, from Glycolysis
- substrate CDP-Choline, from Phosphatidylcholine metabolism
- product Choline phosphate, used in Phosphatidylcholine metabolism
- substrate Sphingomyelin, from Host
- product Sphingomyelin/Glucosylceramide, used in Membranes
